SGC beta (Soluble Guanylate cyclase beta (B2, B3) NO receptor subunits)
Signalling relations curated in SPIKE. Organism: Homo sapiens.
The NO receptor is composed of one alpha and one beta subunits

Family with members: GUCY1B1, GUCY1B2